# Protein-tyrosine sulfotransferase 2 (gene TPST2, UniProt Q3SYY2, BMDBP00375)

Organism: Bos taurus
Type: enzyme
EC: 2.8.2.20
General function: Involved in protein-tyrosine sulfotransferase activity
Specific function: Catalyzes the O-sulfation of tyrosine residues within acidic motifs of polypeptides, using 3'-phosphoadenylyl sulfate (PAPS) as cosubstrate.

## Associated metabolites
Adenosine 3',5'-diphosphate; L-Tyrosine; Phosphoadenosine phosphosulfate